Secondary metabolite biosynthesis in Pyricularia oryzae (strain 70-15 / ATCC MYA-4617 / FGSC 8958) (Rice blast fungus) (Magnaporthe oryzae)

Class: Secondary metabolite biosynthesis

Member: Polyketide synthase-nonribosomal peptide synthetase ACE1, gene ACE1, UniProt G4MVZ2, EC 2.3.1.-, 6.3.2.-
  Location: Cytoplasm
  Function: Hybrid PKS-NRPS synthetase; part of the gene cluster that mediates the biosynthesis of a tyrosine-derived cytochalasan acting as a fungal signal recognized by resistant rice plants and leads to avirulence in Pi33 resistant rice cultivars (PubMed:12838393, PubMed:15319478, PubMed:17142568, PubMed:18433432, PubMed:29142718). The first step in the pathway is catalyzed by the hybrid PKS-NRPS ACE1, assisted by the enoyl reductase RAP1, that are responsible for fusion of the tyrosine precursor and the polyketide backbone (PubMed:29142718). The polyketide synthase module (PKS) of ACE1 is responsible for the synthesis of the polyketide backbone and the downstream nonribosomal peptide synthetase (NRPS) amidates the carboxyl end of the polyketide with the tyrosine precursor (PubMed:29142718). Because ACE1 lacks a designated enoylreductase (ER) domain, the required activity is provided the enoyl reductase RAP1 (PubMed:29142718). Reduction by the hydrolyase ORFZ, followed by dehydration and intra-molecular Diels-Alder cyclization by the Diels-Alderase ORF3 then yield the required isoindolone-fused macrocycle (Probable). A number of oxidative steps catalyzed by the tailoring enzymes identified within the cluster, including cytochrome P450 monooxygenases CYP1 to CYP4, the FAD-linked oxidoreductase OXR2 and the short-chain dehydrogenase/reductase OXR1, are further required to afford the final cytochalasans that confer avirulence and which have still to be identified (Probable). The monooxygenase CYP1 has been shown to be a site-selective C-18 hydroxylase whereas the function of CYP3 is the site-selective epoxidation of the C-6/C-7 olefin that is present in some intermediate compounds (PubMed:31644300). Finally, SYN2 and RAP2 are not required for avirulence in Pi33 resistant rice cultivars (PubMed:18433432).
  Evidence for the pathway: experimental (PMID:29142718)
Member: Cytochrome P450 monooxygenase CYP1, gene CYP1, UniProt G4MVZ7, EC 1.-.-.-
  Cofactors: heme
  Location: Membrane; Single-pass membrane protein
  Function: Cytochrome P450 monooxygenase; part of the gene cluster that mediates the biosynthesis of a tyrosine-derived cytochalasan acting as a fungal signal recognized by resistant rice plants and leads to avirulence in Pi33 resistant rice cultivars (PubMed:18433432, PubMed:31644300). The first step in the pathway is catalyzed by the hybrid PKS-NRPS ACE1, assisted by the enoyl reductase RAP1, that are responsible for fusion of the tyrosine precursor and the polyketide backbone (PubMed:29142718). The polyketide synthase module (PKS) of ACE1 is responsible for the synthesis of the polyketide backbone and the downstream nonribosomal peptide synthetase (NRPS) amidates the carboxyl end of the polyketide with the tyrosine precursor (PubMed:29142718). Because ACE1 lacks a designated enoylreductase (ER) domain, the required activity is provided the enoyl reductase RAP1 (PubMed:29142718). Reduction by the hydrolyase ORFZ, followed by dehydration and intra-molecular Diels-Alder cyclization by the Diels-Alderase ORF3 then yield the required isoindolone-fused macrocycle (Probable). A number of oxidative steps catalyzed by the tailoring enzymes identified within the cluster, including cytochrome P450 monooxygenases CYP1 to CYP4, the FAD-linked oxidoreductase OXR2 and the short-chain dehydrogenase/reductase OXR1, are further required to afford the final cytochalasans that confer avirulence and which have still to be identified (Probable). The monooxygenase CYP1 has been shown to be a site-selective C-18 hydroxylase whereas the function of CYP3 is the site-selective epoxidation of the C-6/C-7 olefin that is present in some intermediate compounds (PubMed:31644300). Finally, SYN2 and RAP2 are not required for avirulence in Pi33 resistant rice cultivars (PubMed:18433432).
  Evidence for the pathway: experimental (PMID:31644300, PMID:18433432)
Member: Cytochrome P450 monooxygenase CYP3, gene CYP3, UniProt G4MWB2, EC 1.-.-.-
  Cofactors: heme
  Function: Cytochrome P450 monooxygenase; part of the gene cluster that mediates the biosynthesis of a tyrosine-derived cytochalasan acting as a fungal signal recognized by resistant rice plants and leads to avirulence in Pi33 resistant rice cultivars (PubMed:18433432, PubMed:31644300). The first step in the pathway is catalyzed by the hybrid PKS-NRPS ACE1, assisted by the enoyl reductase RAP1, that are responsible for fusion of the tyrosine precursor and the polyketide backbone (PubMed:29142718). The polyketide synthase module (PKS) of ACE1 is responsible for the synthesis of the polyketide backbone and the downstream nonribosomal peptide synthetase (NRPS) amidates the carboxyl end of the polyketide with the tyrosine precursor (PubMed:29142718). Because ACE1 lacks a designated enoylreductase (ER) domain, the required activity is provided the enoyl reductase RAP1 (PubMed:29142718). Reduction by the hydrolyase ORFZ, followed by dehydration and intra-molecular Diels-Alder cyclization by the Diels-Alderase ORF3 then yield the required isoindolone-fused macrocycle (Probable). A number of oxidative steps catalyzed by the tailoring enzymes identified within the cluster, including cytochrome P450 monooxygenases CYP1 to CYP4, the FAD-linked oxidoreductase OXR2 and the short-chain dehydrogenase/reductase OXR1, are further required to afford the final cytochalasans that confer avirulence and which have still to be identified (Probable). The monooxygenase CYP1 has been shown to be a site-selective C-18 hydroxylase whereas the function of CYP3 is the site-selective epoxidation of the C-6/C-7 olefin that is present in some intermediate compounds (PubMed:31644300). Finally, SYN2 and RAP2 are not required for avirulence in Pi33 resistant rice cultivars (PubMed:18433432).
  Evidence for the pathway: experimental (PMID:31644300, PMID:18433432)
Member: Cytochrome P450 monooxygenase CYP4, gene CYP4, UniProt G4MWB3, EC 1.-.-.-
  Cofactors: heme
  Location: Membrane; Single-pass membrane protein
  Function: Cytochrome P450 monooxygenase; part of the gene cluster that mediates the biosynthesis of a tyrosine-derived cytochalasan acting as a fungal signal recognized by resistant rice plants and leads to avirulence in Pi33 resistant rice cultivars (PubMed:18433432). The first step in the pathway is catalyzed by the hybrid PKS-NRPS ACE1, assisted by the enoyl reductase RAP1, that are responsible for fusion of the tyrosine precursor and the polyketide backbone (PubMed:29142718). The polyketide synthase module (PKS) of ACE1 is responsible for the synthesis of the polyketide backbone and the downstream nonribosomal peptide synthetase (NRPS) amidates the carboxyl end of the polyketide with the tyrosine precursor (PubMed:29142718). Because ACE1 lacks a designated enoylreductase (ER) domain, the required activity is provided the enoyl reductase RAP1 (PubMed:29142718). Reduction by the hydrolyase ORFZ, followed by dehydration and intra-molecular Diels-Alder cyclization by the Diels-Alderase ORF3 then yield the required isoindolone-fused macrocycle (Probable). A number of oxidative steps catalyzed by the tailoring enzymes identified within the cluster, including cytochrome P450 monooxygenases CYP1 to CYP4, the FAD-linked oxidoreductase OXR2 and the short-chain dehydrogenase/reductase OXR1, are further required to afford the final cytochalasans that confer avirulence and which have still to be identified (Probable). The monooxygenase CYP1 has been shown to be a site-selective C-18 hydroxylase whereas the function of CYP3 is the site-selective epoxidation of the C-6/C-7 olefin that is present in some intermediate compounds (PubMed:31644300). Finally, SYN2 and RAP2 are not required for avirulence in Pi33 resistant rice cultivars (PubMed:18433432).
  Evidence for the pathway: curator inference (PMID:18433432)
Member: Cytochrome P450 monooxygenase CYP2, gene MGG_15928, UniProt G4MWA8, EC 1.-.-.-
  Cofactors: heme
  Location: Membrane; Single-pass membrane protein
  Function: Cytochrome P450 monooxygenase; part of the gene cluster that mediates the biosynthesis of a tyrosine-derived cytochalasan acting as a fungal signal recognized by resistant rice plants and leads to avirulence in Pi33 resistant rice cultivars (PubMed:18433432). The first step in the pathway is catalyzed by the hybrid PKS-NRPS ACE1, assisted by the enoyl reductase RAP1, that are responsible for fusion of the tyrosine precursor and the polyketide backbone (PubMed:29142718). The polyketide synthase module (PKS) of ACE1 is responsible for the synthesis of the polyketide backbone and the downstream nonribosomal peptide synthetase (NRPS) amidates the carboxyl end of the polyketide with the tyrosine precursor (PubMed:29142718). Because ACE1 lacks a designated enoylreductase (ER) domain, the required activity is provided the enoyl reductase RAP1 (PubMed:29142718). Reduction by the hydrolyase ORFZ, followed by dehydration and intra-molecular Diels-Alder cyclization by the Diels-Alderase ORF3 then yield the required isoindolone-fused macrocycle (Probable). A number of oxidative steps catalyzed by the tailoring enzymes identified within the cluster, including cytochrome P450 monooxygenases CYP1 to CYP4, the FAD-linked oxidoreductase OXR2 and the short-chain dehydrogenase/reductase OXR1, are further required to afford the final cytochalasans that confer avirulence and which have still to be identified (Probable). The monooxygenase CYP1 has been shown to be a site-selective C-18 hydroxylase whereas the function of CYP3 is the site-selective epoxidation of the C-6/C-7 olefin that is present in some intermediate compounds (PubMed:31644300). Finally, SYN2 and RAP2 are not required for avirulence in Pi33 resistant rice cultivars (PubMed:18433432).
  Evidence for the pathway: curator inference (PMID:18433432)
Member: O-methyltransferase OME1, gene OME1, UniProt G4MWB6, EC 2.1.1.-
  Function: O-methyltransferase; part of the gene cluster that mediates the biosynthesis of a tyrosine-derived cytochalasan acting as a fungal signal recognized by resistant rice plants and leads to avirulence in Pi33 resistant rice cultivars (PubMed:18433432). The first step in the pathway is catalyzed by the hybrid PKS-NRPS ACE1, assisted by the enoyl reductase RAP1, that are responsible for fusion of the tyrosine precursor and the polyketide backbone (PubMed:29142718). The polyketide synthase module (PKS) of ACE1 is responsible for the synthesis of the polyketide backbone and the downstream nonribosomal peptide synthetase (NRPS) amidates the carboxyl end of the polyketide with the tyrosine precursor (PubMed:29142718). Because ACE1 lacks a designated enoylreductase (ER) domain, the required activity is provided the enoyl reductase RAP1 (PubMed:29142718). Reduction by the hydrolyase ORFZ, followed by dehydration and intra-molecular Diels-Alder cyclization by the Diels-Alderase ORF3 then yield the required isoindolone-fused macrocycle (Probable). A number of oxidative steps catalyzed by the tailoring enzymes identified within the cluster, including cytochrome P450 monooxygenases CYP1 to CYP4, the FAD-linked oxidoreductase OXR2 and the short-chain dehydrogenase/reductase OXR1, are further required to afford the final cytochalasans that confer avirulence and which have still to be identified (Probable). The monooxygenase CYP1 has been shown to be a site-selective C-18 hydroxylase whereas the function of CYP3 is the site-selective epoxidation of the C-6/C-7 olefin that is present in some intermediate compounds (PubMed:31644300). Finally, SYN2 and RAP2 are not required for avirulence in Pi33 resistant rice cultivars (PubMed:18433432).
  Evidence for the pathway: curator inference (PMID:18433432)
Member: Diels-Alderase ORF3, gene ORF3, UniProt G4MWB0, EC 5.5.1.-
  Function: Diels-Alderase; part of the gene cluster that mediates the biosynthesis of a tyrosine-derived cytochalasan acting as a fungal signal recognized by resistant rice plants and leads to avirulence in Pi33 resistant rice cultivars (PubMed:18433432). The first step in the pathway is catalyzed by the hybrid PKS-NRPS ACE1, assisted by the enoyl reductase RAP1, that are responsible for fusion of the tyrosine precursor and the polyketide backbone (PubMed:29142718). The polyketide synthase module (PKS) of ACE1 is responsible for the synthesis of the polyketide backbone and the downstream nonribosomal peptide synthetase (NRPS) amidates the carboxyl end of the polyketide with the tyrosine precursor (PubMed:29142718). Because ACE1 lacks a designated enoylreductase (ER) domain, the required activity is provided the enoyl reductase RAP1 (PubMed:29142718). Reduction by the hydrolyase ORFZ, followed by dehydration and intra-molecular Diels-Alder cyclization by the Diels-Alderase ORF3 then yield the required isoindolone-fused macrocycle (Probable). A number of oxidative steps catalyzed by the tailoring enzymes identified within the cluster, including cytochrome P450 monooxygenases CYP1 to CYP4, the FAD-linked oxidoreductase OXR2 and the short-chain dehydrogenase/reductase OXR1, are further required to afford the final cytochalasans that confer avirulence and which have still to be identified (Probable). The monooxygenase CYP1 has been shown to be a site-selective C-18 hydroxylase whereas the function of CYP3 is the site-selective epoxidation of the C-6/C-7 olefin that is present in some intermediate compounds (PubMed:31644300). Finally, SYN2 and RAP2 are not required for avirulence in Pi33 resistant rice cultivars (PubMed:18433432).
  Evidence for the pathway: curator inference (PMID:18433432)
Member: Hydrolase ORFZ, gene ORFZ, UniProt G4MVZ4, EC 3.7.1.-
  Function: Hydrolyase; part of the gene cluster that mediates the biosynthesis of a tyrosine-derived cytochalasan acting as a fungal signal recognized by resistant rice plants and leads to avirulence in Pi33 resistant rice cultivars (PubMed:18433432). The first step in the pathway is catalyzed by the hybrid PKS-NRPS ACE1, assisted by the enoyl reductase RAP1, that are responsible for fusion of the tyrosine precursor and the polyketide backbone (PubMed:29142718). The polyketide synthase module (PKS) of ACE1 is responsible for the synthesis of the polyketide backbone and the downstream nonribosomal peptide synthetase (NRPS) amidates the carboxyl end of the polyketide with the tyrosine precursor (PubMed:29142718). Because ACE1 lacks a designated enoylreductase (ER) domain, the required activity is provided the enoyl reductase RAP1 (PubMed:29142718). Reduction by the hydrolyase ORFZ, followed by dehydration and intra-molecular Diels-Alder cyclization by the Diels-Alderase ORF3 then yield the required isoindolone-fused macrocycle (Probable). A number of oxidative steps catalyzed by the tailoring enzymes identified within the cluster, including cytochrome P450 monooxygenases CYP1 to CYP4, the FAD-linked oxidoreductase OXR2 and the short-chain dehydrogenase/reductase OXR1, are further required to afford the final cytochalasans that confer avirulence and which have still to be identified (Probable). The monooxygenase CYP1 has been shown to be a site-selective C-18 hydroxylase whereas the function of CYP3 is the site-selective epoxidation of the C-6/C-7 olefin that is present in some intermediate compounds (PubMed:31644300). Finally, SYN2 and RAP2 are not required for avirulence in Pi33 resistant rice cultivars (PubMed:18433432).
  Evidence for the pathway: curator inference (PMID:18433432)
Member: Short-chain dehydrogenase/reductase OXR1, gene OXR1, UniProt G4MVZ5, EC 1.1.1.-
  Function: Short-chain dehydrogenase/reductase; part of the gene cluster that mediates the biosynthesis of a tyrosine-derived cytochalasan acting as a fungal signal recognized by resistant rice plants and leads to avirulence in Pi33 resistant rice cultivars (PubMed:18433432). The first step in the pathway is catalyzed by the hybrid PKS-NRPS ACE1, assisted by the enoyl reductase RAP1, that are responsible for fusion of the tyrosine precursor and the polyketide backbone (PubMed:29142718). The polyketide synthase module (PKS) of ACE1 is responsible for the synthesis of the polyketide backbone and the downstream nonribosomal peptide synthetase (NRPS) amidates the carboxyl end of the polyketide with the tyrosine precursor (PubMed:29142718). Because ACE1 lacks a designated enoylreductase (ER) domain, the required activity is provided the enoyl reductase RAP1 (PubMed:29142718). Reduction by the hydrolyase ORFZ, followed by dehydration and intra-molecular Diels-Alder cyclization by the Diels-Alderase ORF3 then yield the required isoindolone-fused macrocycle (Probable). A number of oxidative steps catalyzed by the tailoring enzymes identified within the cluster, including cytochrome P450 monooxygenases CYP1 to CYP4, the FAD-linked oxidoreductase OXR2 and the short-chain dehydrogenase/reductase OXR1, are further required to afford the final cytochalasans that confer avirulence and which have still to be identified (Probable). The monooxygenase CYP1 has been shown to be a site-selective C-18 hydroxylase whereas the function of CYP3 is the site-selective epoxidation of the C-6/C-7 olefin that is present in some intermediate compounds (PubMed:31644300). Finally, SYN2 and RAP2 are not required for avirulence in Pi33 resistant rice cultivars (PubMed:18433432).
  Evidence for the pathway: curator inference (PMID:18433432)
Member: FAD-linked oxidoreductase OXR2, gene OXR2, UniProt G4MWA7, EC 1.-.-.-
  Cofactors: FAD
  Function: FAD-linked oxidoreductase; part of the gene cluster that mediates the biosynthesis of a tyrosine-derived cytochalasan acting as a fungal signal recognized by resistant rice plants and leads to avirulence in Pi33 resistant rice cultivars (PubMed:18433432). The first step in the pathway is catalyzed by the hybrid PKS-NRPS ACE1, assisted by the enoyl reductase RAP1, that are responsible for fusion of the tyrosine precursor and the polyketide backbone (PubMed:29142718). The polyketide synthase module (PKS) of ACE1 is responsible for the synthesis of the polyketide backbone and the downstream nonribosomal peptide synthetase (NRPS) amidates the carboxyl end of the polyketide with the tyrosine precursor (PubMed:29142718). Because ACE1 lacks a designated enoylreductase (ER) domain, the required activity is provided the enoyl reductase RAP1 (PubMed:29142718). Reduction by the hydrolyase ORFZ, followed by dehydration and intra-molecular Diels-Alder cyclization by the Diels-Alderase ORF3 then yield the required isoindolone-fused macrocycle (Probable). A number of oxidative steps catalyzed by the tailoring enzymes identified within the cluster, including cytochrome P450 monooxygenases CYP1 to CYP4, the FAD-linked oxidoreductase OXR2 and the short-chain dehydrogenase/reductase OXR1, are further required to afford the final cytochalasans that confer avirulence and which have still to be identified (Probable). The monooxygenase CYP1 has been shown to be a site-selective C-18 hydroxylase whereas the function of CYP3 is the site-selective epoxidation of the C-6/C-7 olefin that is present in some intermediate compounds (PubMed:31644300). Finally, SYN2 and RAP2 are not required for avirulence in Pi33 resistant rice cultivars (PubMed:18433432).
  Evidence for the pathway: curator inference (PMID:18433432)
Member: Trans-enoyl reductase RAP1, gene RAP1, UniProt G4MVZ3, EC 1.-.-.-
  Function: Trans-enoyl reductase; part of the gene cluster that mediates the biosynthesis of a tyrosine-derived cytochalasan acting as a fungal signal recognized by resistant rice plants and leads to avirulence in Pi33 resistant rice cultivars (PubMed:18433432, PubMed:29142718). The first step in the pathway is catalyzed by the hybrid PKS-NRPS ACE1, assisted by the enoyl reductase RAP1, that are responsible for fusion of the tyrosine precursor and the polyketide backbone (PubMed:29142718). The polyketide synthase module (PKS) of ACE1 is responsible for the synthesis of the polyketide backbone and the downstream nonribosomal peptide synthetase (NRPS) amidates the carboxyl end of the polyketide with the tyrosine precursor (PubMed:29142718). Because ACE1 lacks a designated enoylreductase (ER) domain, the required activity is provided the enoyl reductase RAP1 (PubMed:29142718). Reduction by the hydrolyase ORFZ, followed by dehydration and intra-molecular Diels-Alder cyclization by the Diels-Alderase ORF3 then yield the required isoindolone-fused macrocycle (Probable). A number of oxidative steps catalyzed by the tailoring enzymes identified within the cluster, including cytochrome P450 monooxygenases CYP1 to CYP4, the FAD-linked oxidoreductase OXR2 and the short-chain dehydrogenase/reductase OXR1, are further required to afford the final cytochalasans that confer avirulence and which have still to be identified (Probable). The monooxygenase CYP1 has been shown to be a site-selective C-18 hydroxylase whereas the function of CYP3 is the site-selective epoxidation of the C-6/C-7 olefin that is present in some intermediate compounds (PubMed:31644300). Finally, SYN2 and RAP2 are not required for avirulence in Pi33 resistant rice cultivars (PubMed:18433432).
  Evidence for the pathway: experimental (PMID:29142718)
Member: Trans-enoyl reductase RAP2, gene RAP2, UniProt G4MWB1, EC 1.-.-.-
  Function: Trans-enoyl reductase; part of the gene cluster that mediates the biosynthesis of a tyrosine-derived cytochalasan acting as a fungal signal recognized by resistant rice plants and leads to avirulence in Pi33 resistant rice cultivars (PubMed:18433432). The first step in the pathway is catalyzed by the hybrid PKS-NRPS ACE1, assisted by the enoyl reductase RAP1, that are responsible for fusion of the tyrosine precursor and the polyketide backbone (PubMed:29142718). The polyketide synthase module (PKS) of ACE1 is responsible for the synthesis of the polyketide backbone and the downstream nonribosomal peptide synthetase (NRPS) amidates the carboxyl end of the polyketide with the tyrosine precursor (PubMed:29142718). Because ACE1 lacks a designated enoylreductase (ER) domain, the required activity is provided the enoyl reductase RAP1 (PubMed:29142718). Reduction by the hydrolyase ORFZ, followed by dehydration and intra-molecular Diels-Alder cyclization by the Diels-Alderase ORF3 then yield the required isoindolone-fused macrocycle (Probable). A number of oxidative steps catalyzed by the tailoring enzymes identified within the cluster, including cytochrome P450 monooxygenases CYP1 to CYP4, the FAD-linked oxidoreductase OXR2 and the short-chain dehydrogenase/reductase OXR1, are further required to afford the final cytochalasans that confer avirulence and which have still to be identified (Probable). The monooxygenase CYP1 has been shown to be a site-selective C-18 hydroxylase whereas the function of CYP3 is the site-selective epoxidation of the C-6/C-7 olefin that is present in some intermediate compounds (PubMed:31644300). Finally, SYN2 and RAP2 are not required for avirulence in Pi33 resistant rice cultivars (PubMed:18433432).
  Evidence for the pathway: curator inference (PMID:18433432)
